TGFB1-Smad3 pathway regulation in aged microglia
Role of TGFβ signaling in the pathogenesis of Alzheimer’s disease. Rommy von Bernhardi, et al. Front Cell Neurosci. 2015;9:426. PMC4623426, F8

Model for TGFβ1-Smad3 pathway regulation in aged microglia. Diverse stimuli, including inflammatory stimulation and hypoxia, induce astrocytes to secrete TGFβ1. Binding of TGFβ1 to its receptor results in the activation of the Smad3 pathway, as well as MAPKs and PI3K signaling in microglia. Thus, TGFβ1 regulates the inflammatory activation of microglia in addition to modifying the SRs profile expressed by the cell. SRs appear to be involved both in the uptake of Aβ and in the activation of glial cells. Several of the effects of TGFβ1 on cell viability, reduction of inflammatory cytokines and reactive species, and expression of SRs depend on the activation of Smad3. In aging or after exposure to chronic inflammatory conditions, canonical activation of Smad3 is greatly reduced, whereas MAPKs remains activatible. As result of this change on TGFβ1 signaling, microglia show increased cytotoxicity, undergo changes on their expression of SRs and decrease their Aβ clearance. Thus, reduced TGFβ1-Smad3 activity on aged microglia appears to impair the beneficial effect of TGFβ1.
